Drug: Thioguanine (USP)
KEGG drug D06109
Also called: Thioguanine hydrate; Tabloid (TN)

## Properties
  Formula: C5H5N5S. xH2O

## Efficacy
  Antineoplastic, Antimetabolite

## Diseases
  Chronic myelogenous leukemia
  Acute nonlymphocytic leukemias

## Targets
  HPRT1

## Pathways of the targets
  Purine metabolism (hsa00230)

## Class
  Antineoplastic
  DG02018  Antimetabolite
  DG01958  Nucleic acid derivative, antineoplastic

## Classification
  Anatomical Therapeutic Chemical (ATC) classification > L ANTINEOPLASTIC AND IMMUNOMODULATING AGENTS > L01 ANTINEOPLASTIC AGENTS > L01B ANTIMETABOLITES > L01BB Purine analogues > L01BB03 Tioguanine
  USP drug classification > Antineoplastics > Antimetabolites > Thioguanine
  Drug groups > Antineoplastic > DG02018  Antimetabolite > DG01958  Nucleic acid derivative, antineoplastic > DG00684  Tioguanine
  Target-based classification of drugs > Enzymes > Transferases (EC2) > Pentosyltransferases > HPRT1
  Pharmacogenomic biomarkers [br08341.html] > Polymorphisms and mutations affecting drug response

## Comment
  ATC code: L01BB03
  Chemical structure group: DG00684
  Product (DG00684): D06109<US>

## Cross-references
  PubChem: 47207767
  LigandBox: D06109
